2-phenyl-4,4,5,5-tetramethylimidazoline-1-oxyl-3-oxide
Mus musculus, Comparative Toxicogenomics Database, MeSH C079391

Interactions in context:
- 2-phenyl-4,4,5,5-tetramethylimidazoline-1-oxyl-3-oxide inhibits the reaction [dihydrolipoic acid results in increased activity of CASP3 protein] (PMID 21462292)
- 2-phenyl-4,4,5,5-tetramethylimidazoline-1-oxyl-3-oxide inhibits the reaction [dihydrolipoic acid results in increased activity of CASP9 protein] (PMID 21462292)
- 2-phenyl-4,4,5,5-tetramethylimidazoline-1-oxyl-3-oxide inhibits the reaction [dihydrolipoic acid results in increased expression of CDKN1A mRNA] (PMID 21462292)
- 2-phenyl-4,4,5,5-tetramethylimidazoline-1-oxyl-3-oxide inhibits the reaction [dihydrolipoic acid results in increased expression of TRP53 mRNA] (PMID 21462292)
